proline betaine degradation II

Organisms with evidence: Eubacterium limosum
Source: MetaCyc
The source copy stores no step order; order and directions below are inferred from shared metabolites.

Identifier: PWY-8109
Pathway class: L-Proline Betaine Degradation
Expected taxonomic range: Bacteria

Reaction steps:
1. a [methyl-Co(III) quaternary-amine-specific corrinoid protein] + a tetrahydrofolate => a 5-methyltetrahydrofolate + a [Co(I) quaternary-amine-specific corrinoid protein] + H+ (EC 2.1.1.ic; RXN-21063)
   enzyme: [methyl-Co(III) proline betaine-specific corrinoid protein]:tetrahydrofolate methyltransferase [Eubacterium limosum], encoded by mtqA
   follows step 2
2. L-proline betaine + a [Co(I) quaternary-amine-specific corrinoid protein] + H+ => a [methyl-Co(III) quaternary-amine-specific corrinoid protein] + N-methyl-L-proline (EC 2.1.1.ia; RXN-21062)
   enzyme: proline betaine-corrinoid protein Co-methyltransferase [Eubacterium limosum], encoded by mtpB

Genes (2): mtqA, mtpB
